Class: enzyme

Ligands:
- Approved drug: baricitinib (inhibitor, inhibition; pKd 7.4; human; PMID 32113509)
- compound 13 [PMID: 34333981] (inhibitor, inhibition; pIC50 7.4; human; PMID 34333981)
- compound 5m [PMID: 20483621] (inhibitor, inhibition; human; PMID 20483621)
- compound 6 [PMID: 34333981] (inhibitor, inhibition; pIC50 7.4; human; PMID 34333981)

Target: BMP2 inducible kinase
Family: Numb-associated kinase (NAK) family
Genes: human BMP2K; mouse Bmp2k; rat Bmp2k